Curated chemical-gene interactions, Comparative Toxicogenomics Database
Organism: Rattus norvegicus

Interactions in context:
- the compound inhibits the reaction [Phenylephrine results in increased phosphorylation of JUN protein] (PMID 20067472)
- the compound inhibits the reaction [Aluminum Chloride results in increased phosphorylation of and results in increased activity of MAPK8 protein] (PMID 12865155)
- the compound inhibits the reaction [Aluminum Chloride results in increased phosphorylation of and results in increased activity of MAPK9 protein] (PMID 12865155)
- the compound inhibits the reaction [Phenylephrine results in increased secretion of NPPA protein] (PMID 20067472)
- the compound inhibits the reaction [Phenylephrine results in increased expression of NPPB mRNA] (PMID 20067472)
- the compound inhibits the reaction [Phenylephrine results in increased secretion of NPPB protein] (PMID 20067472)

Effects on cell and tissue processes:
- the compound inhibits the reaction [Potassium deficiency results in increased apoptotic process], in Cerebellum, Cells, Cultured (PMID 18222492)

Compound: CEP-11004 (MeSH C469298)
